WT1: innate immunity interactions
Curated in InnateDB. Organism: Homo sapiens.

WT1 interacts with EGR1 (physical association; WT1 dna). chromatin immunoprecipitation assay, lymphocyte, chronic myeloid leukemia cell line, PMID 20690147
WT1 interacts with TBXA2R (physical association; TBXA2R dna). chromatin immunoprecipitation assay, epithelial cell, prostate adenocarcinoma cell line, PMID 24747176